Functions of PARP5a/b, PARP7, and PARP9 in viral infection
NAD+-consuming enzymes in immune defense against viral infection. Jialin Shang, et al. Biochem J. 2021 Dec 10;478(23):4071-4092. PMC8718269, F4

(A) HSV-1 infection induces PARP5a phosphorylation via ERK and promotes its expression and translocation to the nucleus by interacting with ICP0, which results in proteasome-dependent degradation of PARP5a, enhancing HSV replication. (B) PARP1 or PARP5 binds and ADP-ribosylates EBNA1, which inhibits EBV replication. (C) PARP7 mono-ADP-ribosylates TBK1 and down-regulates type I interferon response to viral infection; Upon SINV infection, PARP7 binds viral RNA and EXOSC5 (an exosome component) for RNA degradation. (D) IFN-induced overexpression of STAT1 up-regulates of PARP9 and DTX3L. In turn, PARP9/DTX3L complex binds and promotes STAT1 phosphorylation, nuclear localization, and increases ISGs levels, and triggers degradation of EMCV 3C proteases; (E) PARP9 recognizes viral dsRNA from RNA viruses and employs PI3K/AKT3 pathway to phosphorylate IRF3 and IRF7 for inducing type I IFN, which inhibits the RNA virus infection. Created with BioRender.com.

Text mining of the figure suggests these Homo sapiens genes: STAT1, DTX3L, PARP9, PARP1, TBK1, IRF3, EXOSC5, AKT3, IRF7
